(S)-DNPA (cpd09186) in ModelSEED biochemistry

formula C16H13O5, charge -1, mass 285.0; SMILES CC1=c2c(O)c3c(O)cccc3cc2=C[C@@H](CC(=O)[O-])O1; InChIKey MGCYQSVRAXCRLF-NSHDSACASA-M

Synonyms: 4-Dihydro-9-hydroxy-1-methyl-10-oxo-3-H-naphtho[2,3-c]pyran-3-acetic acid; 4-dihydro-9-hydroxy-1-methyl-10-oxo-3-H-naptho-[2,3-c]-pyran-3-(S)-acetic acid

KEGG C12434; MetaCyc CPD1A0-6111

Formed in:
- (S)-Hemiketal => H2O + (S)-DNPA (rxn16157, EC 4.2.1.-)
Consumed in:
- 2 H+ + (S)-DNPA => 5-Deoxodihydrokalafungin (rxn04527)
- (S)-DNPA + Donor-H2 <=> 5-Deoxodihydrokalafungin + Acceptor (rxn26495)